BioModels BIOMD0000000070: Holzhutter2004_Erythrocyte_Metabolism

Organism: Homo sapiens
Publication: PMID 15233787
Annotated as: GO:0006096, GO:0006098, GO:0006749, KEGG hsa00010, KEGG hsa00030, KEGG hsa00480, Reactome REACT_1383, Reactome REACT_2220

.
.
.
SBML level 2 code generated for the JWS Online project by Jacky Snoep using PySCeS
Run this model online at http://jjj.biochem.sun.ac.za
To cite JWS Online please refer to: Olivier, B.G. and Snoep, J.L. (2004) Web-based modelling using JWS Online, Bioinformatics, 20:2143-2144
.
.
.
.
.
.
Biomodels Curation The model simulates the flux values as given for "kinetic model" in Table 1 of the paper. The model was successfully tested on Jarnac.

Compartments: cytoplasm (size 1) GO:0005737

Species
- Glucose in: symbol Glcin; initial 4.5663; CHEBI:17234; KEGG C00293
- MgATP: initial 1.4; CHEBI:25107; CHEBI:15422; KEGG C00305; KEGG C00002; CHEBI:18420
- Glucose 6-phosphate: symbol Glc6P; initial 0.0394; CHEBI:17665; KEGG C00668
- MgADP: initial 0.1; CHEBI:25107; CHEBI:16761; KEGG C00305; KEGG C00008; CHEBI:18420
- Fructose 6-phosphate: symbol Fru6P; initial 0.0153; CHEBI:16084; KEGG C05345
- Fructose 1,6-phosphate: symbol Fru16P2; initial 0.0097; CHEBI:28013; KEGG C05378
- Glyceraldehyde 3-phosphate: symbol GraP; initial 0.0061; CHEBI:29052; KEGG C00118
- Dihydroxyacetone phosphate: symbol DHAP; initial 0.1492; CHEBI:16108; KEGG C00111
- Phosphate: symbol Phi; initial 0.9992; CHEBI:35780
- NAD: initial 0.0653; CHEBI:15846; KEGG C00003
- 1,3-Bisphospho-D-glycerate: symbol Gri13P2; initial 0.0005; CHEBI:16001; KEGG C00236
- NADH: initial 0.0002; CHEBI:16908; KEGG C00004
- 3-Phospho-D-glycerate: symbol Gri3P; initial 0.0658; CHEBI:17794; KEGG C00197
- 2,3-Bisphospho-D-glycerate: symbol Gri23P2f; initial 2.0601; CHEBI:17720; KEGG C01159
- 2-Phospho-D-glycerate: symbol Gri2P; initial 0.0084; CHEBI:17835; KEGG C00631
- Phosphoenolpyruvate: symbol PEP; initial 0.0109; KEGG C00074; CHEBI:18021
- Pyruvate: symbol Pyr; initial 0.084; CHEBI:15361; KEGG C00022; CHEBI:32816
- Lactate: symbol Lac; initial 1.6803; KEGG C00256; CHEBI:42111
- NADPH: symbol NADPHf; initial 0.004; CHEBI:16474; KEGG C00005
- NADP: symbol NADPf; initial 0; CHEBI:18009; KEGG C00006
- AMP: symbol AMPf; initial 0; CHEBI:16027; KEGG C00020
- ADP: symbol ADPf; initial 0.25; CHEBI:16761; KEGG C00008
- Phospho-D-glucono-1,5-lactone: symbol GlcA6P; initial 0.025; CHEBI:16938; KEGG C01236
- Ribulose 5-phosphate: symbol Rul5P; initial 0.0047; CHEBI:17363; KEGG C00199
- Oxidized Glutathione: symbol GSSG; initial 0.0004; CHEBI:17858; KEGG C00127
- Reduced Glutathione: symbol GSH; initial 3.1136; CHEBI:16856; KEGG C00051
- Xylulose 5-phosphate: symbol Xul5P; initial 0.0127; CHEBI:16332; KEGG C00231
- Ribose 5-phosphate: symbol Rib5P; initial 0.014; CHEBI:17797; KEGG C00117
- Sedoheptulose 7-phosphate: symbol Sed7P; initial 0.0154; KEGG C05382; CHEBI:15721
- Erythrose 4-phosphate: symbol E4P; initial 0.0063; CHEBI:16897; KEGG C00279
- MgAMP: initial 0; CHEBI:25107; CHEBI:16027; KEGG C00305; KEGG C00020; CHEBI:18420
- ATP: symbol ATPf; initial 0.25; CHEBI:15422; KEGG C00002
- Mg: symbol Mgf; initial 0.8; CHEBI:25107; KEGG C00305
- MgGri23P2: initial 0.5; CHEBI:25107; CHEBI:17720; KEGG C00305; KEGG C01159; CHEBI:18420
- Protein1 bound NADP: symbol P1NADP; initial 0; CHEBI:36080; CHEBI:18009; KEGG C00006; KEGG C00017
- Protein1: symbol P1f; initial 0; CHEBI:36080; KEGG C00017; CHEBI:16541
- Protein1 bound NADPH: symbol P1NADPH; initial 0.024; CHEBI:16474; CHEBI:36080; KEGG C00005; KEGG C00017
- Protein2 bound NADP: symbol P2NADP; initial 0; CHEBI:18009; CHEBI:36080; KEGG C00006; KEGG C00017
- Protein2: symbol P2f; initial 0; CHEBI:36080; KEGG C00017; CHEBI:16541
- Protein2 bound NADPH: symbol P2NADPH; initial 0.024; CHEBI:16474; CHEBI:36080; KEGG C00005; KEGG C00017
- PRPP: initial 1; fixed; CHEBI:17111; KEGG C00119
- External Lactate: symbol Lacex; initial 1.68; fixed; KEGG C00256; CHEBI:42111
- External Pyruvate: symbol Pyrex; initial 0.084; fixed; CHEBI:32816; KEGG C00022
- Glucose outside: symbol Glcout; initial 5; fixed; CHEBI:17234; KEGG C00293
- Phosphate external: symbol Phiex; initial 1; fixed; CHEBI:35780

Reactions
1. Glucose transport: Glucose outside <=> Glucose in
   rate = compartment * Vmaxv0 / KMoutv0 * (Glcout - Glcin / Keqv0) / (1 + Glcout / KMoutv0 + Glcin / KMinv0 + alfav0 * Glcout * Glcin / KMoutv0 / KMinv0)
   with Vmaxv0 = 33.6 mM per hour, KMoutv0 = 1.7 mM, Keqv0 = 1, KMinv0 = 6.9 mM, alfav0 = 0.54
   GO:0046323, Reactome REACT_2092
2. Hexokinase: Glucose in + MgATP <=> Glucose 6-phosphate + MgADP
   modifiers: Mg (raises the rate), 2,3-Bisphospho-D-glycerate (lowers the rate), MgGri23P2 (lowers the rate)
   rate = compartment * Inhibv1 * Glcin / (Glcin + KMGlcv1) * Vmax1v1 / KMgATPv1 * (MgATP + Vmax2v1 / Vmax1v1 * MgATP * Mgf / KMgATPMgv1 - Glc6P * MgADP / Keqv1) / (1 + MgATP / KMgATPv1 * (1 + Mgf / KMgATPMgv1) + Mgf / KMgv1 + (1.55 + Glc6P / KGlc6Pv1) * (1 + Mgf / KMgv1) + (Gri23P2f + MgGri23P2) / K23P2Gv1 + Mgf * (Gri23P2f + MgGri23P2) / (KMgv1 * KMg23P2Gv1))
   with Inhibv1 = 1, KMGlcv1 = 0.1 mM, Vmax1v1 = 15.8 mM per hour, KMgATPv1 = 1.44 mM, Vmax2v1 = 33.2 mM per hour, KMgATPMgv1 = 1.14 mM, Keqv1 = 3900 mM, KMgv1 = 1.03 mM, KGlc6Pv1 = 0.0045 mM, K23P2Gv1 = 2.7 mM, KMg23P2Gv1 = 3.44 mM
   EC 2.7.1.2, KEGG R00299, Reactome REACT_1318
3. Glucosephosphate isomerase: Glucose 6-phosphate <=> Fructose 6-phosphate
   rate = compartment * Vmaxv2 * (Glc6P - Fru6P / Keqv2) / (Glc6P + KGlc6Pv2 * (1 + Fru6P / KFru6Pv2))
   with Vmaxv2 = 935 mM per hour, Keqv2 = 0.3925, KGlc6Pv2 = 0.182 mM, KFru6Pv2 = 0.071 mM
   EC 5.3.1.9, KEGG R00771, Reactome REACT_1164
4. Phosphofructokinase: MgATP + Fructose 6-phosphate <=> Fructose 1,6-phosphate + MgADP
   modifiers: ATP (lowers the rate), Mg (lowers the rate), AMP (raises the rate), MgAMP (raises the rate)
   rate = compartment * Vmaxv3 * (Fru6P * MgATP - Fru16P2 * MgADP / Keqv3) / ((Fru6P + KFru6Pv3) * (MgATP + KMgATPv3) * (1 + L0v3 * ((1 + ATPf / KATPv3) * (1 + Mgf / KMgv3) / ((1 + (AMPf + MgAMP) / KAMPv3) * (1 + Fru6P / KFru6Pv3)))^4))
   with Vmaxv3 = 239 mM per hour, Keqv3 = 100000, KFru6Pv3 = 0.1 mM, KMgATPv3 = 0.068 mM, L0v3 = 0.001072, KATPv3 = 0.01 mM, KMgv3 = 0.44 mM, KAMPv3 = 0.033 mM
   EC 2.7.1.11, KEGG R00756, Reactome REACT_736
5. Aldolase: Fructose 1,6-phosphate <=> Glyceraldehyde 3-phosphate + Dihydroxyacetone phosphate
   rate = compartment * Vmaxv4 / KFru16P2v4 * (Fru16P2 - GraP * DHAP / Keqv4) / (1 + Fru16P2 / KFru16P2v4 + GraP / KiGraPv4 + DHAP * (GraP + KGraPv4) / (KDHAPv4 * KiGraPv4) + Fru16P2 * GraP / (KFru16P2v4 * KiiGraPv4))
   with Vmaxv4 = 98.91 mM per hour, KFru16P2v4 = 0.0071 mM, Keqv4 = 0.114 mM, KiGraPv4 = 0.0572 mM, KGraPv4 = 0.1906 mM, KDHAPv4 = 0.0364 mM, KiiGraPv4 = 0.176 mM
   EC 4.1.2.13, KEGG R01070, Reactome REACT_1602
6. Triosephosphate isomerase: Dihydroxyacetone phosphate <=> Glyceraldehyde 3-phosphate
   rate = compartment * Vmaxv5 * (DHAP - GraP / Keqv5) / (DHAP + KDHAPv5 * (1 + GraP / KGraPv5))
   with Vmaxv5 = 5456.6 mM per hour, Keqv5 = 0.0407, KDHAPv5 = 0.838 mM, KGraPv5 = 0.428 mM
   EC 5.3.1.1, KEGG R01015, Reactome REACT_775
7. Glyceraldehyde 3-phosphate dehydrogenase: Glyceraldehyde 3-phosphate + Phosphate + NAD <=> NADH + 1,3-Bisphospho-D-glycerate
   rate = compartment * Vmaxv6 / (KNADv6 * KGraPv6 * KPv6) * (NAD * GraP * Phi - Gri13P2 * NADH / Keqv6) / ((1 + NAD / KNADv6) * (1 + GraP / KGraPv6) * (1 + Phi / KPv6) + (1 + NADH / KNADHv6) * (1 + Gri13P2 / K13P2Gv6) - 1)
   with Vmaxv6 = 4300 mM per hour, KNADv6 = 0.05 mM, KGraPv6 = 0.005 mM, KPv6 = 3.9 mM, Keqv6 = 0.000192, KNADHv6 = 0.0083 mM, K13P2Gv6 = 0.0035 mM
   KEGG R01061, Reactome REACT_1847, EC 1.2.1.12
8. Phosphoglycerate kinase: MgADP + 1,3-Bisphospho-D-glycerate <=> MgATP + 3-Phospho-D-glycerate
   rate = compartment * Vmaxv7 / (KMgADPv7 * K13P2Gv7) * (MgADP * Gri13P2 - MgATP * Gri3P / Keqv7) / ((1 + MgADP / KMgADPv7) * (1 + Gri13P2 / K13P2Gv7) + (1 + MgATP / KMgATPv7) * (1 + Gri3P / K3PGv7) - 1)
   with Vmaxv7 = 5000 mM per hour, KMgADPv7 = 0.35 mM, K13P2Gv7 = 0.002 mM, Keqv7 = 1455, KMgATPv7 = 0.48 mM, K3PGv7 = 1.2 mM
   KEGG R01512, Reactome REACT_1186, EC 2.7.2.3
9. Bisphosphoglycerate mutase: 1,3-Bisphospho-D-glycerate <=> 2,3-Bisphospho-D-glycerate
   modifier: MgGri23P2 (lowers the rate)
   rate = compartment * kDPGMv8 * (Gri13P2 - (Gri23P2f + MgGri23P2) / Keqv8) / (1 + (Gri23P2f + MgGri23P2) / K23P2Gv8)
   with kDPGMv8 = 76000 hour inverse, Keqv8 = 100000, K23P2Gv8 = 0.04 mM
   EC 5.4.2.4, KEGG R01662
10. Bisphosphoglycerate phosphatase: 2,3-Bisphospho-D-glycerate <=> 3-Phospho-D-glycerate + Phosphate
   modifier: MgGri23P2 (raises the rate)
   rate = compartment * Vmaxv9 * (Gri23P2f + MgGri23P2 - Gri3P / Keqv9) / (Gri23P2f + MgGri23P2 + K23P2Gv9)
   with Vmaxv9 = 0.53 mM per hour, Keqv9 = 100000, K23P2Gv9 = 0.2 mM
   KEGG R01516, EC 3.1.3.13
11. Phosphoglycerate mutase: 3-Phospho-D-glycerate <=> 2-Phospho-D-glycerate
   rate = compartment * Vmaxv10 * (Gri3P - Gri2P / Keqv10) / (Gri3P + K3PGv10 * (1 + Gri2P / K2PGv10))
   with Vmaxv10 = 2000 mM per hour, Keqv10 = 0.145, K3PGv10 = 5 mM, K2PGv10 = 1 mM
   EC 5.4.2.1, KEGG R01518, Reactome REACT_576
12. Enolase: 2-Phospho-D-glycerate <=> Phosphoenolpyruvate
   rate = compartment * Vmaxv11 * (Gri2P - PEP / Keqv11) / (Gri2P + K2PGv11 * (1 + PEP / KPEPv11))
   with Vmaxv11 = 1500 mM per hour, Keqv11 = 1.7, K2PGv11 = 1 mM, KPEPv11 = 1 mM
   EC 4.2.1.11, KEGG R00658, Reactome REACT_1400
13. Pyruvate kinase: Phosphoenolpyruvate + MgADP <=> MgATP + Pyruvate
   modifiers: ATP (lowers the rate), Fructose 1,6-phosphate (raises the rate)
   rate = compartment * Vmaxv12 * (PEP * MgADP - Pyr * MgATP / Keqv12) / ((PEP + KPEPv12) * (MgADP + KMgADPv12) * (1 + L0v12 * (1 + (ATPf + MgATP) / KATPv12)^4 / ((1 + PEP / KPEPv12)^4 * (1 + Fru16P2 / KFru16P2v12)^4)))
   with Vmaxv12 = 570 mM per hour, Keqv12 = 13790, KPEPv12 = 0.225 mM, KMgADPv12 = 0.474 mM, L0v12 = 19, KATPv12 = 3.39 mM, KFru16P2v12 = 0.005 mM
   KEGG R00200, Reactome REACT_1911, EC 2.7.1.40
14. Lactate dehydrogenase: NADH + Pyruvate <=> Lactate + NAD
   rate = compartment * Vmaxv13 * (Pyr * NADH - Lac * NAD / Keqv13)
   with Vmaxv13 = 2.8e+06 per mM hour, Keqv13 = 9090
   KEGG R00703, Reactome REACT_178, EC 1.1.1.27
15. Lactate dehydrogenase: Pyruvate + NADPH <=> Lactate + NADP
   rate = compartment * kLDHv14 * (Pyr * NADPHf - Lac * NADPf / Keqv14)
   with kLDHv14 = 243.4 per mM hour, Keqv14 = 14181.8
   EC 1.1.1.27
16. ATPase: MgATP <=> Phosphate + MgADP
   rate = compartment * kATPasev15 * MgATP
   with kATPasev15 = 1.68 hour inverse
   KEGG R00086, EC 3.6.1.3
17. Adenylate kinase: MgATP + AMP <=> ADP + MgADP
   rate = compartment * Vmaxv16 / (KATPv16 * KAMPv16) * (MgATP * AMPf - MgADP * ADPf / Keqv16) / ((1 + MgATP / KATPv16) * (1 + AMPf / KAMPv16) + (MgADP + ADPf) / KADPv16 + MgADP * ADPf / KADPv16^2)
   with Vmaxv16 = 1380 mM per hour, KATPv16 = 0.09 mM, KAMPv16 = 0.08 mM, Keqv16 = 0.25, KADPv16 = 0.11 mM
   EC 2.7.4.3, KEGG R00127
18. Glucose 6-phosphate dehydrogenase: Glucose 6-phosphate + NADP <=> Phospho-D-glucono-1,5-lactone + NADPH
   modifiers: ATP (lowers the rate), MgATP (lowers the rate), 2,3-Bisphospho-D-glycerate (lowers the rate), MgGri23P2 (lowers the rate)
   rate = compartment * Vmaxv17 / KG6Pv17 / KNADPv17 * (Glc6P * NADPf - GlcA6P * NADPHf / Keqv17) / (1 + NADPf * (1 + Glc6P / KG6Pv17) / KNADPv17 + (ATPf + MgATP) / KATPv17 + NADPHf / KNADPHv17 + (Gri23P2f + MgGri23P2) / KPGA23v17)
   with Vmaxv17 = 162 mM per hour, KG6Pv17 = 0.0667 mM, KNADPv17 = 0.00367 mM, Keqv17 = 2000, KATPv17 = 0.749 mM, KNADPHv17 = 0.00312 mM, KPGA23v17 = 2.289 mM
   EC 1.1.1.49, Reactome REACT_1868, Reactome REACT_1125, KEGG R00835
19. Phosphogluconate dehydrogenase: Phospho-D-glucono-1,5-lactone + NADP <=> Ribulose 5-phosphate + NADPH
   modifiers: 2,3-Bisphospho-D-glycerate (lowers the rate), MgGri23P2 (lowers the rate), ATP (lowers the rate), MgATP (lowers the rate)
   rate = compartment * Vmaxv18 / K6PG1v18 / KNADPv18 * (GlcA6P * NADPf - Rul5P * NADPHf / Keqv18) / ((1 + NADPf / KNADPv18) * (1 + GlcA6P / K6PG1v18 + (Gri23P2f + MgGri23P2) / KPGA23v18) + (ATPf + MgATP) / KATPv18 + NADPHf * (1 + GlcA6P / K6PG2v18) / KNADPHv18)
   with Vmaxv18 = 1575 mM per hour, K6PG1v18 = 0.01 mM, KNADPv18 = 0.018 mM, Keqv18 = 141.7, KPGA23v18 = 0.12 mM, KATPv18 = 0.154 mM, K6PG2v18 = 0.058 mM, KNADPHv18 = 0.0045 mM
   EC 1.1.1.44, KEGG R02035, KEGG R01528, Reactome REACT_2072, Reactome REACT_611
20. Glutathione reductase: Oxidized Glutathione + NADPH <=> 2 Reduced Glutathione + NADP
   rate = compartment * Vmaxv19 * (GSSG * NADPHf / (KGSSGv19 * KNADPHv19) - GSH^2 / KGSHv19^2 * NADPf / (KNADPv19 * Keqv19)) / (1 + NADPHf * (1 + GSSG / KGSSGv19) / KNADPHv19 + NADPf / KNADPv19 * (1 + GSH * (1 + GSH / KGSHv19) / KGSHv19))
   with Vmaxv19 = 90 mM per hour, KGSSGv19 = 0.0652 mM, KNADPHv19 = 0.00852 mM, KGSHv19 = 20 mM, KNADPv19 = 0.07 mM, Keqv19 = 1.04
   KEGG R00094, Reactome REACT_2220, EC 1.8.1.7
21. Glutathione oxidation: 2 Reduced Glutathione <=> Oxidized Glutathione
   rate = compartment * Kv20 * GSH
   with Kv20 = 0.03 hour inverse
   EC 1.8.1.7, Reactome REACT_2037
22. Phosphoribulose epimerase: Ribulose 5-phosphate <=> Xylulose 5-phosphate
   rate = compartment * Vmaxv21 * (Rul5P - Xul5P / Keqv21) / (Rul5P + KRu5Pv21 * (1 + Xul5P / KX5Pv21))
   with Vmaxv21 = 4634 mM per hour, Keqv21 = 2.7, KRu5Pv21 = 0.19 mM, KX5Pv21 = 0.5 mM
   KEGG R01529, Reactome REACT_1522, EC 5.1.3.1
23. Ribose phosphate isomerase: Ribulose 5-phosphate <=> Ribose 5-phosphate
   rate = compartment * Vmaxv22 * (Rul5P - Rib5P / Keqv22) / (Rul5P + KRu5Pv22 * (1 + Rib5P / KR5Pv22))
   with Vmaxv22 = 730 mM per hour, Keqv22 = 3, KRu5Pv22 = 0.78 mM, KR5Pv22 = 2.2 mM
   EC 5.3.1.6, KEGG R01056, Reactome REACT_2033
24. Transketolase 1: Xylulose 5-phosphate + Ribose 5-phosphate <=> Glyceraldehyde 3-phosphate + Sedoheptulose 7-phosphate
   rate = compartment * Vmaxv23 * (Rib5P * Xul5P - GraP * Sed7P / Keqv23) / ((K1v23 + Rib5P) * Xul5P + (K2v23 + K6v23 * Sed7P) * Rib5P + (K3v23 + K5v23 * Sed7P) * GraP + K4v23 * Sed7P + K7v23 * Xul5P * GraP)
   with Vmaxv23 = 23.5 mM per hour, Keqv23 = 1.05, K1v23 = 0.4177 mM, K2v23 = 0.3055 mM, K6v23 = 0.00774, K3v23 = 12.432 mM, K5v23 = 0.41139, K4v23 = 0.00496 mM, K7v23 = 48.8
   EC 2.2.1.1, KEGG R01641, Reactome REACT_1629
25. Transaldolase: Glyceraldehyde 3-phosphate + Sedoheptulose 7-phosphate <=> Erythrose 4-phosphate + Fructose 6-phosphate
   rate = compartment * Vmaxv24 * (Sed7P * GraP - E4P * Fru6P / Keqv24) / ((K1v24 + GraP) * Sed7P + (K2v24 + K6v24 * Fru6P) * GraP + (K3v24 + K5v24 * Fru6P) * E4P + K4v24 * Fru6P + K7v24 * Sed7P * E4P)
   with Vmaxv24 = 27.2 mM per hour, Keqv24 = 1.05, K1v24 = 0.00823 mM, K2v24 = 0.04765 mM, K6v24 = 0.4653, K3v24 = 0.1733 mM, K5v24 = 0.8683, K4v24 = 0.006095 mM, K7v24 = 2.524
   EC 2.2.1.2, KEGG R01827, Reactome REACT_479
26. Phosphoribosylpyrophosphate synthetase: MgATP + Ribose 5-phosphate <=> MgAMP + PRPP
   rate = compartment * Vmaxv25 * (Rib5P * MgATP - PRPP * MgAMP / Keqv25) / ((KATPv25 + MgATP) * (KR5Pv25 + Rib5P))
   with Vmaxv25 = 1.1 mM per hour, Keqv25 = 100000, KATPv25 = 0.03 mM, KR5Pv25 = 0.57 mM
   EC 2.7.6.1, KEGG R01049, Reactome REACT_2023
27. Transketolase 2: Xylulose 5-phosphate + Erythrose 4-phosphate <=> Glyceraldehyde 3-phosphate + Fructose 6-phosphate
   rate = compartment * Vmaxv26 * (E4P * Xul5P - GraP * Fru6P / Keqv26) / ((K1v26 + E4P) * Xul5P + (K2v26 + K6v26 * Fru6P) * E4P + (K3v26 + K5v26 * Fru6P) * GraP + K4v26 * Fru6P + K7v26 * Xul5P * GraP)
   with Vmaxv26 = 23.5 mM per hour, Keqv26 = 1.2, K1v26 = 0.00184 mM, K2v26 = 0.3055 mM, K6v26 = 0.122, K3v26 = 0.0548 mM, K5v26 = 0.0287, K4v26 = 0.0003 mM, K7v26 = 0.215
   KEGG R01830, Reactome REACT_1811, EC 2.2.1.1
28. Phosphate exchange: Phosphate external <=> Phosphate
   rate = compartment * Vmaxv27 * (Phiex - Phi / Keqv27)
   with Vmaxv27 = 100 hour inverse, Keqv27 = 1
   GO:0009935
29. Lactate exchange: External Lactate <=> Lactate
   rate = compartment * Vmaxv28 * (Lacex - Lac / Keqv28)
   with Vmaxv28 = 10000 hour inverse, Keqv28 = 1
   GO:0009935
30. Pyruvate exchange: External Pyruvate <=> Pyruvate
   rate = compartment * Vmaxv29 * (Pyrex - Pyr / Keqv29)
   with Vmaxv29 = 10000 hour inverse, Keqv29 = 1
   GO:0009935
31. MgATP dissociation: MgATP <=> Mg + ATP
   rate = compartment * EqMult * (MgATP - Mgf * ATPf / KdATP)
   with EqMult = 1e+07 hour inverse, KdATP = 0.072 mM
   GO:0006754
32. MgADP dissociation: MgADP <=> Mg + ADP
   rate = compartment * EqMult * (MgADP - Mgf * ADPf / KdADP)
   with EqMult = 1e+07 hour inverse, KdADP = 0.76 mM
33. MgAMP dissociation: MgAMP <=> Mg + AMP
   rate = compartment * EqMult * (MgAMP - Mgf * AMPf / KdAMP)
   with EqMult = 1e+07 hour inverse, KdAMP = 16.64 mM
34. MgGri23P2 dissociation: MgGri23P2 <=> Mg + 2,3-Bisphospho-D-glycerate
   rate = compartment * EqMult * (MgGri23P2 - Mgf * Gri23P2f / Kd23P2G)
   with EqMult = 1e+07 hour inverse, Kd23P2G = 1.667 mM
35. P1NADP dissociation: Protein1 bound NADP <=> Protein1 + NADP
   rate = compartment * EqMult * (P1NADP - P1f * NADPf / Kd1)
   with EqMult = 1e+07 hour inverse, Kd1 = 0.0002 mM
36. P1NADPH dissociation: Protein1 bound NADPH <=> Protein1 + NADPH
   rate = compartment * EqMult * (P1NADPH - P1f * NADPHf / Kd3)
   with EqMult = 1e+07 hour inverse, Kd3 = 1e-05 mM
   GO:0006740
37. P2NADP dissociation: Protein2 bound NADP <=> Protein2 + NADP
   rate = compartment * EqMult * (P2NADP - P2f * NADPf / Kd2)
   with EqMult = 1e+07 hour inverse, Kd2 = 1e-05 mM
38. P2NADPH dissociation: Protein2 bound NADPH <=> Protein2 + NADPH
   rate = compartment * EqMult * (P2NADPH - P2f * NADPHf / Kd4)
   with EqMult = 1e+07 hour inverse, Kd4 = 0.0002 mM
   GO:0006735